Pathway figure: Biosynthesis of fucoxanthin and diadinoxanthin and function of initial pathway genes in Phaeodactylum tricornutum
Paper: Biosynthesis of fucoxanthin and diadinoxanthin and function of initial pathway genes in Phaeodactylum tricornutum . Michael Dambek, et al. J Exp Bot. 2012 Sep;63(15):5607-5612. PMC3444273, F3

Caption: . The carotenoid biosynthesis pathway in Phaeodactylum tricornutum from the synthesis of phytoene to β-carotene. The functionally assigned carotenogenic genes from P. tricornutum are arranged with their numbers from the genome sequence next to the reaction which is catalysed by their products. Lcy-b, lycopene β-cyclase; Pds, phytoene desaturaser; Psy, phytoene synthase; Zds, ζ-carotene desaturase. A gene for the isomerization of prolycopene to all-trans lycopene was not found.
